RHEA:78023: a 1-O-alkyl-2-acetyl-sn-glycerol + a 1,2-diacyl-sn-glycero-3-phosphocholine = a 1-O-alkyl-2-acetyl-3-acyl-sn-glycerol + a 2-acyl-sn-glycero-3-phosphocholine

Left side:
- a 1-O-alkyl-2-acetyl-sn-glycerol [1-alkyl-2-acetyl-sn-glycerol]: CHEBI:16291; formula C5H9O4R, charge 0; SMILES *OC[C@H](CO)OC(C)=O
- a 1,2-diacyl-sn-glycero-3-phosphocholine [1,2-diacyl-sn-glycero-3-phosphocholine]: CHEBI:57643; formula C10H18NO8PR2, charge 0; SMILES [1*]C(=O)OC[C@H](COP(=O)([O-])OCC[N+](C)(C)C)OC([2*])=O
Right side:
- a 1-O-alkyl-2-acetyl-3-acyl-sn-glycerol [1-alkyl-2-acetyl-3-acyl-sn-glycerol]: CHEBI:17473; formula C6H8O5R2, charge 0; SMILES *OC[C@H](COC(*)=O)OC(C)=O
- a 2-acyl-sn-glycero-3-phosphocholine [2-acyl-sn-glycero-3-phosphocholine]: CHEBI:57875; formula C9H19NO7PR, charge 0; SMILES [1*]C(=O)O[C@H](CO)COP(=O)([O-])OCC[N+](C)(C)C
Reaction SMILES (left to right): *OC[C@H](CO)OC(C)=O.[1*]C(=O)OC[C@]([H])(COP(=O)([O-])OCC[N+](C)(C)C)OC([2*])=O>>*OC[C@H](COC(*)=O)OC(C)=O.[1*]C(=O)O[C@H](CO)COP(=O)([O-])OCC[N+](C)(C)C
Status: preliminary, chemically balanced.
Specific form of: a 1-O-alkyl-2-acetyl-sn-glycerol + a 1,2-diacyl-sn-glycero-3-phosphocholine = a 1-O-alkyl-2-acetyl-3-acyl-sn-glycerol + a monoacyl-sn-glycero-3-phosphocholine (RHEA:44460); 1-O-alkyl-2-acetylglycerol + a 1,2-diacyl-sn-glycero-3-phosphocholine = 1-O-alkyl-2-acetyl-3-acylglycerol + a 2-acyl-sn-glycero-3-phosphocholine (RHEA:78047); 1-O-alkyl-2-acyl-sn-glycerol + a 1,2-diacyl-sn-glycero-3-phosphocholine = 1-O-alkyl-2,3-diacyl-sn-glycerol + a 2-acyl-sn-glycero-3-phosphocholine (RHEA:78431)

Literature: PMID:16837646, PMID:17626977
